A biochemical reaction

## Equation
7(1)-Hydroxychlorophyll a + NADP+ <=> Chlorophyll b + NADPH + H+

## Compounds
  NADPH (C00005, C21H30N7O17P3)
  NADP+ (C00006, C21H29N7O17P3)
  H+ (C00080, H)
  Chlorophyll b (C05307, C55H70MgN4O6)
  7(1)-Hydroxychlorophyll a (C18151, C55H72MgN4O6)

## Substrate-product pairs
  NADPH / NADP+ (RC00001)
  Chlorophyll b / 7(1)-Hydroxychlorophyll a (RC00116)

## Pathways
  Porphyrin metabolism (map00860)
  Metabolic pathways (map01100)
  Biosynthesis of secondary metabolites (map01110)

This reaction is 7(1)-hydroxychlorophyll-a:NADP+ oxidoreductase.
KEGG reaction R09070

## Enzymes
  chlorophyll(ide) b reductase (EC 1.1.1.294)

## Orthologs
  chlorophyll(ide) b reductase (NOL, NYC1, K13606): Arabidopsis NYC1, NOL

## Cross-references
  RHEA: 43495
